Pathway figure: Common pathway model of generalized anxiety
Paper: Heritability of generalized anxiety stability: a longitudinal twin study among young adults. Julia Funk, et al. Psychol Med. 2025;55(NA). PMC12234016, F2

Caption: Common pathway model of generalized anxiety. A = additive genetic factors; E = non-shared environmental factors; generalized anxiety wave 1 to 6 = square root transformed total score on the GAD-D, wave 1 to 6; generalized anxiety stability = latent stability of generalized anxiety. Parameter estimates presented in the figure are variance components. To obtain path coefficients, estimates should be square rooted
